EC 4.2.1.3, aconitate hydratase (SABIO-RK enzyme)
Other names: citrate(isocitrate) hydro-lyase (cis-aconitate-forming); cis-aconitase; aconitase; AcnB; 2-methylaconitate hydratase; citrate(isocitrate) hydro-lyase
Class: Lyases > Carbon-oxygen lyases > Hydro-lyases

Reactions measured:
- Citrate <-> H2O + cis-Aconitate
- Citrate <-> Isocitrate
- Isocitrate <-> H2O + cis-Aconitate
- D-Isocitrate <-> H2O + cis-Aconitate